5-HT2B-mediated serotonin activation in enterocytes suppresses colitis-associated cancer initiation and promotes cancer progression
5-HT2B-mediated serotonin activation in enterocytes suppresses colitis-associated cancer initiation and promotes cancer progression. Liyuan Mao, et al. Theranostics. 2022;12(8):3928-3945. PMC9131283, F8

Model depicting a mechanism by which 5-HT regulates CAC tumorigenesis and development. Left: In premalignant cells, 5HT/5-HT2B enhances SMAD2/3 phosphorylation and SMAD4 expression via TGF-β, which inhibits the IL-6/STAT3 signaling pathway and suppresses the proliferation of tumor cells. Right: In tumor cells, 5HT/5-HT2B enhances Akt phosphorylation through TGF-β, which promotes the proliferation, migration, and invasion of tumor cells.

Text mining of the figure suggests these Homo sapiens genes: SMAD2, SMAD3, SMAD4, STAT3
